Organism: Streptomyces griseus subsp. griseus (strain JCM 4626 / CBS 651.72 / NBRC 13350 / KCC S-0626 / ISP 5235)

Sub-pathway: 2,5-dioxopentanoate from D-glucarate
Step 2 of 2: Probable 5-dehydro-4-deoxyglucarate dehydratase, gene SGR_5617, UniProt B1W1P9, EC 4.2.1.41
  5-dehydro-4-deoxy-D-glucarate + H(+) = 2,5-dioxopentanoate + CO2 + H2O [RHEA:24608]
  Evidence for the pathway: by sequence model

Pathway: D-glucarate degradation (carbohydrate acid metabolism) in Streptomyces griseus subsp. griseus (strain JCM 4626 / CBS 651.72 / NBRC 13350 / KCC S-0626 / ISP 5235).
